Schematic model summarizing the effects and signaling pathway of SRA in RCC
Steroid receptor RNA activator inhibits the migration, invasion and stemness characteristics of renal cell carcinoma cells. Chanjuan Zhang, et al. Int J Mol Med. 2020 Nov;46(5):1765-1776. PMC7521558, F7

Schematic model summarizing the effects and signaling pathway of SRA in RCC. SRA exhibited a significant role in inhibiting cell motility of RCC through reducing the cell proliferation, promoting apoptosis, suppressing EMT and stemness characteristics, which is potentially independently of ERK signaling pathway. SRA, steroid receptor RNA coactivator; RCC, renal cell carcinoma.

Possible Homo sapiens genes, matched automatically to the figure's text: CCND1, CDK4, CDK6, CDH2, CD44, SOX2, CD24, ABCG2, CDH1
